# ankyrin repeat domain-containing protein 50
KEGG ortholog K21440
Symbol: ANKRD50

## Functional classification
* KEGG Orthology (KO) > Brite Hierarchies > Protein families: genetic information processing > Membrane trafficking
* Membrane trafficking > Protein recycling > Others > Others

## Genes in model organisms
* Homo sapiens (human): ANKRD50
* Mus musculus (house mouse): Ankrd50
* Drosophila melanogaster (fruit fly): CG10011
* Rattus norvegicus (rat): Ankrd50
* Danio rerio (zebrafish): ankrd50l

## References
* McGough IJ et al. Identification of molecular heterogeneity in SNX27-retromer-mediated endosome-to-plasma-membrane recycling. J Cell Sci 127:4940-53 (2014) PMID:25278552
